Drug: Dexelvucitabine (USAN/INN)
KEGG drug D06580
Also called: Reverset (TN)

## Properties
  Formula: C9H10FN3O3
  Exact mass: 227.0706
  Mol weight: 227.19

## Efficacy
  Antiviral, Reverse transcriptase inhibitor

## Targets
  HIV-1 reverse transcriptase

## Pathways of the targets
  Viral genome structure (ko03230)
  Viral replication (ko03240)
  Viral life cycle - HIV-1 (ko03250)

## Class
  Antiviral
  DG01890  Nucleoside reverse transcriptase inhibitor (NRTI)
  DG01440  Arabinofuranosyl type antiviral
  DG03107  Anti-HIV agent
  DG01656  HIV reverse transcriptase inhibitor

## Classification
  Drug groups > Antiviral > DG01890  Nucleoside reverse transcriptase inhibitor (NRTI)
  Drug groups > Antiviral > DG01440  Arabinofuranosyl type antiviral
  Drug groups > Antiviral > DG03107  Anti-HIV agent > DG01656  HIV reverse transcriptase inhibitor
  Antimicrobials > Antivirals > Genome replication inhibitor > HIV reverse transcriptase inhibitor

## Cross-references
  CAS: 134379-77-4
  PubChem: 47208236
  LigandBox: D06580
